MNXR144723: isotetradecanoyl-lipoteichoic acid synthesis (n=24), linked, glucose substituted

Reaction: 24 UDP + Isotetradecanoyllipoteichoic acid (n=24), linked, glucose substituted = 24 UDP-alpha-D-glucose + Isotetradecanoyllipoteichoic acid (n=24), linked, unsubstituted
Not balanced or not checked.
EC numbers: 2.4.1.52 (poly(glycerol-phosphate) alpha-glucosyltransferase)

The same reaction in each source database:
- ModelSEED rxn10303 (isotetradecanoyl-lipoteichoic acid synthesis (n=24), linked, glucose substituted): 24 UDP-glucose + Isotetradecanoyllipoteichoic acid (n=24), linked, unsubstituted = 24 UDP + Isotetradecanoyllipoteichoic acid (n=24), linked, glucose substituted
